enviPath rule Diazene > RNH2 + R`NH2: [c:7]1[c:6][c:5][c:3]([c:9][c:8]1)-[#7:1]=[#7:2]-[c:4]1[c:10][c:11][c:12][c:13][c:14]1>>[#7:1]([H])([H])-[c:3]1[c:5][c:6][c:7][c:8][c:9]1.[#7:2]([H])([H])-[c:4]1[c:14][c:13][c:12][c:11][c:10]1

[c:7]1[c:6][c:5][c:3]([c:9][c:8]1)-[#7:1]=[#7:2]-[c:4]1[c:10][c:11][c:12][c:13][c:14]1
[#7:1]([H])([H])-[c:3]1[c:5][c:6][c:7][c:8][c:9]1.[#7:2]([H])([H])-[c:4]1[c:14][c:13][c:12][c:11][c:10]1